MNXR110629: R06904

Reaction: succinyl-CoA (MNXM1104774) + 3 H(+) (MNXM1) + Naphthyl-2-methyl-succinic acid (MNXM6742) = naphthyl-2-methyl-succinyl-CoA (MNXM1372050) + succinate (MNXM25)
Mass and charge balanced.
Compounds:
- succinyl-CoA (MNXM1104774; chebi:57292), C25H35N7O19P3S, charge -5, SMILES CC(C)(COP(=O)([O-])OP(=O)([O-])OC[C@H]1O[C@@H](N2C=NC3=C2N=CN=C3N)[C@H](O)[C@@H]1OP(=O)([O-])[O-])[C@@H](O)C(=O)NCCC(=O)NCCSC(=O)CCC(=O)[O-]
- H(+) (MNXM1; mnx:PROTON), H, charge 1, SMILES [H+]
- Naphthyl-2-methyl-succinic acid (MNXM6742; chebi:34883), C15H14O4, charge 0, SMILES O=C(O)CC(CC1=CC=C2C=CC=CC2=C1)C(=O)O
- naphthyl-2-methyl-succinyl-CoA (MNXM1372050; chebi:34884), C36H48N7O19P3S, charge 0, SMILES CC(C)(COP(=O)(O)OP(=O)(O)OC[C@H]1O[C@@H](N2C=NC3=C2N=CN=C3N)[C@H](O)[C@@H]1OP(=O)(O)O)[C@@H](O)C(=O)NCCC(=O)NCCSC(=O)C(CC(=O)O)CC1=CC2=CC=CC=C2C=C1
- succinate (MNXM25; chebi:30031), C4H4O4, charge -2, SMILES O=C([O-])CCC(=O)[O-]
EC numbers: 2.8.3.-

The same reaction in each source database:
- KEGG R06904: 2-Naphtylmethylsuccinic acid + Succinyl-CoA <=> Naphthyl-2-methyl-succinyl-CoA + Succinate
- ModelSEED rxn04713 (R06904): Succinyl-CoA + Naphthyl-2-methyl-succinic acid = Succinate + Naphthyl-2-methyl-succinyl-CoA
- ModelSEED rxn33440 (rxn913_v): Succinyl-CoA + Naphthyl-2-methyl-succinic acid = Succinate + Naphthyl-2-methyl-succinyl-CoA
